alisol B 23-acetate
Mus musculus, Comparative Toxicogenomics Database, MeSH C526957

Alisol B 23-acetate results in increased expression of mRNA:
- Abcb11, Ccnb1, Ccnd1, Foxm1, Nr0b2 (PMID 25278094)
- Acads, Apoc2, Cpt1a, Lpl (PMID 27773935)
- Esr1, Foxo1, Ldlr, Sirt1 (PMID 32739470)
- Abcg5, Abcg8, Nr1h3 (PMID 33234731)
- Abcc2, Aqp2 (PMID 34569253)
- Nr1h4 (PMID 25655198)

Alisol B 23-acetate results in increased expression of protein:
- Bax, Il1b, Il6, Nos2 (PMID 36277599)
- Abcc2, Aqp2, Nr0b2 (PMID 34569253)
- Abcg5, Abcg8, Nr1h3 (PMID 33234731)
- Ccnb1, Ccnd1, Foxm1 (PMID 25278094)
- Esr1, Ldlr, Sirt1 (PMID 32739470)
- Cyp27a1, Cyp7b1 (PMID 35523117)
- Abcb11 (PMID 25655198)

Alisol B 23-acetate results in decreased expression of protein:
- Arg1, Bcl2, Cdk11b, Cxcl12, Icam1, Il10, Itgb2, Mmp2, Mmp9, Tgfb1 (PMID 36277599)
- Pcsk9, Srebf1, Srebf2 (PMID 32739470)
- Cyp7a1, Cyp8b1 (PMID 35523117)
- Acat2 (PMID 33234731)

Alisol B 23-acetate results in decreased expression of mRNA:
- Acc, Fasn, Hmgcr, Pcsk9, Scd1, Srebf1, Srebf2 (PMID 32739470)
- Acat2 (PMID 33234731)
- Cyp7a1 (PMID 25278094)

Alisol B 23-acetate results in decreased secretion of protein:
- Got1, Gpt (PMID 25278094)
- Pcsk9 (PMID 32739470)

Alisol B 23-acetate results in increased cleavage of protein:
- Casp3 (PMID 36277599)

Alisol B 23-acetate results in increased activity of protein:
- Nr1h4 (PMID 34569253)

Interactions in context:
- alisol B 23-acetate inhibits the reaction [Ethinyl Estradiol results in decreased expression of ABCB11 mRNA] (PMID 26040663)
- alisol B 23-acetate inhibits the reaction [Ethinyl Estradiol results in decreased expression of ABCB11 protein] (PMID 26040663)
- alisol B 23-acetate promotes the reaction [1-Naphthylisothiocyanate results in increased expression of ABCB11 mRNA] (PMID 25655198)
- alisol B 23-acetate promotes the reaction [1-Naphthylisothiocyanate results in increased expression of ABCB11 protein] (PMID 25655198)
- alisol B 23-acetate promotes the reaction [Carbon Tetrachloride results in increased expression of ABCB11 mRNA] (PMID 25747392)
- pregna-4,17-diene-3,16-dione inhibits the reaction [alisol B 23-acetate inhibits the reaction [Ethinyl Estradiol results in decreased expression of ABCB11 mRNA]] (PMID 26040663)
- pregna-4,17-diene-3,16-dione inhibits the reaction [alisol B 23-acetate promotes the reaction [1-Naphthylisothiocyanate results in increased expression of ABCB11 mRNA]] (PMID 25655198)
- pregna-4,17-diene-3,16-dione inhibits the reaction [alisol B 23-acetate results in increased expression of ABCB11 mRNA] (PMID 25278094)
- alisol B 23-acetate promotes the reaction [1-Naphthylisothiocyanate results in increased expression of ABCB4 mRNA] (PMID 25655198)
- alisol B 23-acetate promotes the reaction [1-Naphthylisothiocyanate results in increased expression of ABCB4 protein] (PMID 25655198)
- pregna-4,17-diene-3,16-dione inhibits the reaction [alisol B 23-acetate promotes the reaction [1-Naphthylisothiocyanate results in increased expression of ABCB4 mRNA]] (PMID 25655198)
- alisol B 23-acetate inhibits the reaction [Ethinyl Estradiol results in decreased expression of ABCC2 mRNA] (PMID 26040663)
- alisol B 23-acetate inhibits the reaction [Ethinyl Estradiol results in decreased expression of ABCC2 protein] (PMID 26040663)
- alisol B 23-acetate promotes the reaction [1-Naphthylisothiocyanate results in increased expression of ABCC2 mRNA] (PMID 25655198)
- alisol B 23-acetate promotes the reaction [1-Naphthylisothiocyanate results in increased expression of ABCC2 protein] (PMID 25655198)
- alisol B 23-acetate promotes the reaction [Carbon Tetrachloride results in increased expression of ABCC2 mRNA] (PMID 25747392)
- pregna-4,17-diene-3,16-dione inhibits the reaction [alisol B 23-acetate inhibits the reaction [Ethinyl Estradiol results in decreased expression of ABCC2 mRNA]] (PMID 26040663)
- pregna-4,17-diene-3,16-dione inhibits the reaction [alisol B 23-acetate promotes the reaction [1-Naphthylisothiocyanate results in increased expression of ABCC2 mRNA]] (PMID 25655198)
- NR1H4 protein affects the reaction [alisol B 23-acetate results in increased expression of ACADS mRNA] (PMID 27773935)
- alisol B 23-acetate inhibits the reaction [Carbon Tetrachloride results in increased expression of ACTA2 mRNA] (PMID 37573684)
- alisol B 23-acetate inhibits the reaction [Carbon Tetrachloride results in increased expression of ACTA2 protein] (PMID 37573684)
- pregna-4,17-diene-3,16-dione inhibits the reaction [alisol B 23-acetate inhibits the reaction [Carbon Tetrachloride results in increased expression of ACTA2 protein]] (PMID 37573684)
- alisol B 23-acetate inhibits the reaction [AGT protein results in decreased expression of HMOX1 protein] (PMID 28578904)
- alisol B 23-acetate inhibits the reaction [AGT protein results in decreased expression of NFE2L2 protein] (PMID 28578904)
- alisol B 23-acetate inhibits the reaction [AGT protein results in decreased expression of NPHS1 protein] (PMID 28578904)
- alisol B 23-acetate inhibits the reaction [AGT protein results in decreased expression of PODXL protein] (PMID 28578904)
- alisol B 23-acetate inhibits the reaction [AGT protein results in decreased expression of SYNPO protein] (PMID 28578904)
- alisol B 23-acetate inhibits the reaction [AGT protein results in decreased expression of WT1 protein] (PMID 28578904)
- alisol B 23-acetate inhibits the reaction [AGT protein results in increased expression of AKT2 protein] (PMID 28578904)
- alisol B 23-acetate inhibits the reaction [AGT protein results in increased expression of DES protein] (PMID 28578904)
- alisol B 23-acetate inhibits the reaction [AGT protein results in increased expression of MMP7 protein] (PMID 28578904)
- alisol B 23-acetate inhibits the reaction [AGT protein results in increased expression of PTGS2 protein] (PMID 28578904)
- alisol B 23-acetate inhibits the reaction [AGT protein results in increased expression of RELA protein] (PMID 28578904)
- alisol B 23-acetate inhibits the reaction [AGT protein results in increased expression of SNAI1 protein] (PMID 28578904)
- alisol B 23-acetate inhibits the reaction [AGT protein results in increased expression of TWIST1 protein] (PMID 28578904)
- alisol B 23-acetate inhibits the reaction [Carbon Tetrachloride results in increased activity of ALPL protein] (PMID 37573684)
- alisol B 23-acetate inhibits the reaction [Ethinyl Estradiol results in increased secretion of ALPL protein] (PMID 26040663)
- alisol B 23-acetate inhibits the reaction [moxestrol results in increased secretion of ALPL protein] (PMID 26040663)
- pregna-4,17-diene-3,16-dione inhibits the reaction [alisol B 23-acetate inhibits the reaction [Carbon Tetrachloride results in increased activity of ALPL protein]] (PMID 37573684)
- alisol B 23-acetate inhibits the reaction [[Methionine deficiency co-treated with Choline deficiency] results in increased expression of ANGPTL3 mRNA] (PMID 27773935)
- alisol B 23-acetate inhibits the reaction [[Methionine deficiency co-treated with Choline deficiency] results in decreased expression of APOC2 mRNA] (PMID 27773935)
- NR1H4 protein affects the reaction [alisol B 23-acetate results in increased expression of APOC2 mRNA] (PMID 27773935)
- alisol B 23-acetate promotes the reaction [1-Naphthylisothiocyanate results in increased expression of BAAT mRNA] (PMID 25655198)
- alisol B 23-acetate promotes the reaction [Carbon Tetrachloride results in increased expression of BCL2L1 mRNA] (PMID 25747392)
- alisol B 23-acetate promotes the reaction [Carbon Tetrachloride results in increased expression of CCNB1 mRNA] (PMID 25747392)
- alisol B 23-acetate promotes the reaction [Carbon Tetrachloride results in increased expression of CCNB1 protein] (PMID 25747392)
- pregna-4,17-diene-3,16-dione inhibits the reaction [alisol B 23-acetate results in increased expression of CCNB1 protein] (PMID 25278094)
- alisol B 23-acetate promotes the reaction [Carbon Tetrachloride results in increased expression of CCND1 mRNA] (PMID 25747392)
- alisol B 23-acetate promotes the reaction [Carbon Tetrachloride results in increased expression of CCND1 protein] (PMID 25747392)
- pregna-4,17-diene-3,16-dione inhibits the reaction [alisol B 23-acetate results in increased expression of CCND1 protein] (PMID 25278094)
- alisol B 23-acetate inhibits the reaction [Carbon Tetrachloride results in increased expression of COL1A1 mRNA] (PMID 37573684)
- alisol B 23-acetate inhibits the reaction [Carbon Tetrachloride results in increased expression of COL1A1 protein] (PMID 37573684)
- pregna-4,17-diene-3,16-dione inhibits the reaction [alisol B 23-acetate inhibits the reaction [Carbon Tetrachloride results in increased expression of COL1A1 protein]] (PMID 37573684)
- alisol B 23-acetate inhibits the reaction [Carbon Tetrachloride results in increased expression of and results in increased secretion of COL3A1 protein] (PMID 37573684)
- alisol B 23-acetate inhibits the reaction [Carbon Tetrachloride results in increased expression of COL3A1 mRNA] (PMID 37573684)
- pregna-4,17-diene-3,16-dione inhibits the reaction [alisol B 23-acetate inhibits the reaction [Carbon Tetrachloride results in increased expression of and results in increased secretion of COL3A1 protein]] (PMID 37573684)
- NR1H4 protein affects the reaction [alisol B 23-acetate results in increased expression of CPT1A mRNA] (PMID 27773935)
- alisol B 23-acetate inhibits the reaction [Lipopolysaccharides results in increased expression of CYBB protein] (PMID 31707400)
- alisol B 23-acetate promotes the reaction [1-Naphthylisothiocyanate results in decreased expression of CYP7A1 mRNA] (PMID 25655198)
- alisol B 23-acetate promotes the reaction [1-Naphthylisothiocyanate results in decreased expression of CYP7A1 protein] (PMID 25655198)
- alisol B 23-acetate promotes the reaction [Carbon Tetrachloride results in decreased expression of CYP7A1 mRNA] (PMID 25747392)
- alisol B 23-acetate promotes the reaction [Ethinyl Estradiol results in decreased expression of CYP7A1 mRNA] (PMID 26040663)
- pregna-4,17-diene-3,16-dione inhibits the reaction [alisol B 23-acetate promotes the reaction [1-Naphthylisothiocyanate results in decreased expression of CYP7A1 protein]] (PMID 25655198)
- pregna-4,17-diene-3,16-dione inhibits the reaction [alisol B 23-acetate promotes the reaction [Ethinyl Estradiol results in decreased expression of CYP7A1 mRNA]] (PMID 26040663)
- alisol B 23-acetate promotes the reaction [1-Naphthylisothiocyanate results in decreased expression of CYP8B1 mRNA] (PMID 25655198)
- alisol B 23-acetate promotes the reaction [1-Naphthylisothiocyanate results in decreased expression of CYP8B1 protein] (PMID 25655198)
- alisol B 23-acetate promotes the reaction [Carbon Tetrachloride results in decreased expression of CYP8B1 mRNA] (PMID 25747392)
- alisol B 23-acetate promotes the reaction [Ethinyl Estradiol results in decreased expression of CYP8B1 mRNA] (PMID 26040663)
- pregna-4,17-diene-3,16-dione inhibits the reaction [alisol B 23-acetate promotes the reaction [1-Naphthylisothiocyanate results in decreased expression of CYP8B1 protein]] (PMID 25655198)
- pregna-4,17-diene-3,16-dione inhibits the reaction [alisol B 23-acetate promotes the reaction [Ethinyl Estradiol results in decreased expression of CYP8B1 mRNA]] (PMID 26040663)
- alisol B 23-acetate promotes the reaction [1-Naphthylisothiocyanate results in increased expression of FGF15 mRNA] (PMID 25655198)
- alisol B 23-acetate promotes the reaction [Ethinyl Estradiol results in increased expression of FGF15 mRNA] (PMID 26040663)
- alisol B 23-acetate inhibits the reaction [Carbon Tetrachloride results in increased expression of FN1 mRNA] (PMID 37573684)
- alisol B 23-acetate promotes the reaction [Carbon Tetrachloride results in increased expression of FOXM1 mRNA] (PMID 25747392)
- alisol B 23-acetate promotes the reaction [Carbon Tetrachloride results in increased expression of FOXM1 protein] (PMID 25747392)
- pregna-4,17-diene-3,16-dione inhibits the reaction [alisol B 23-acetate results in increased expression of FOXM1 protein] (PMID 25278094)
- alisol B 23-acetate inhibits the reaction [Carbon Tetrachloride results in decreased expression of GCLC mRNA] (PMID 37573684)
- alisol B 23-acetate inhibits the reaction [Carbon Tetrachloride results in decreased expression of GCLM mRNA] (PMID 37573684)
- alisol B 23-acetate inhibits the reaction [Carbon Tetrachloride results in increased activity of GOT1 protein] (PMID 37573684)
- alisol B 23-acetate inhibits the reaction [Carbon Tetrachloride results in increased secretion of GOT1 protein] (PMID 25747392)
- pregna-4,17-diene-3,16-dione inhibits the reaction [alisol B 23-acetate inhibits the reaction [Carbon Tetrachloride results in increased activity of GOT1 protein]] (PMID 37573684)
- alisol B 23-acetate inhibits the reaction [Carbon Tetrachloride results in increased activity of GPT protein] (PMID 37573684)
- alisol B 23-acetate inhibits the reaction [Carbon Tetrachloride results in increased secretion of GPT protein] (PMID 25747392)
- pregna-4,17-diene-3,16-dione inhibits the reaction [alisol B 23-acetate inhibits the reaction [Carbon Tetrachloride results in increased activity of GPT protein]] (PMID 37573684)
- alisol B 23-acetate inhibits the reaction [Carbon Tetrachloride results in decreased activity of GSR protein] (PMID 37573684)
- alisol B 23-acetate inhibits the reaction [Carbon Tetrachloride results in increased expression of IFNG protein] (PMID 37573684)
- alisol B 23-acetate inhibits the reaction [Carbon Tetrachloride results in increased expression of IL1B mRNA] (PMID 37573684)
- alisol B 23-acetate inhibits the reaction [Carbon Tetrachloride results in increased expression of IL1B protein] (PMID 37573684)
- alisol B 23-acetate inhibits the reaction [Lipopolysaccharides results in increased expression of and results in increased secretion of IL1B protein] (PMID 31707400)
- pregna-4,17-diene-3,16-dione inhibits the reaction [alisol B 23-acetate inhibits the reaction [Carbon Tetrachloride results in increased expression of IL1B protein]] (PMID 37573684)
- alisol B 23-acetate inhibits the reaction [Carbon Tetrachloride results in increased expression of IL6 mRNA] (PMID 37573684)
- alisol B 23-acetate inhibits the reaction [Carbon Tetrachloride results in increased expression of IL6 protein] (PMID 37573684)
- alisol B 23-acetate inhibits the reaction [Lipopolysaccharides results in increased expression of and results in increased secretion of IL6 protein] (PMID 31707400)
- pregna-4,17-diene-3,16-dione inhibits the reaction [alisol B 23-acetate inhibits the reaction [Carbon Tetrachloride results in increased expression of IL6 protein]] (PMID 37573684)
- alisol B 23-acetate inhibits the reaction [Carbon Tetrachloride results in increased activity of LDHA protein] (PMID 37573684)
- NR1H4 protein affects the reaction [alisol B 23-acetate results in increased expression of LPL mRNA] (PMID 27773935)
- alisol B 23-acetate inhibits the reaction [Lipopolysaccharides results in increased phosphorylation of MAPK1 protein] (PMID 31707400)
- alisol B 23-acetate inhibits the reaction [Lipopolysaccharides results in increased phosphorylation of MAPK14 protein] (PMID 31707400)
- alisol B 23-acetate inhibits the reaction [Carbon Tetrachloride results in decreased expression of NFE2L2 mRNA] (PMID 37573684)
- pregna-4,17-diene-3,16-dione inhibits the reaction [alisol B 23-acetate inhibits the reaction [Carbon Tetrachloride results in decreased expression of NFE2L2 mRNA]] (PMID 37573684)
- alisol B 23-acetate promotes the reaction [1-Naphthylisothiocyanate results in increased expression of NR0B2 mRNA] (PMID 25655198)
- alisol B 23-acetate promotes the reaction [Carbon Tetrachloride results in increased expression of NR0B2 mRNA] (PMID 25747392)
- alisol B 23-acetate promotes the reaction [Ethinyl Estradiol results in increased expression of NR0B2 mRNA] (PMID 26040663)
- pregna-4,17-diene-3,16-dione inhibits the reaction [alisol B 23-acetate promotes the reaction [1-Naphthylisothiocyanate results in increased expression of NR0B2 mRNA]] (PMID 25655198)
- pregna-4,17-diene-3,16-dione inhibits the reaction [alisol B 23-acetate promotes the reaction [Ethinyl Estradiol results in increased expression of NR0B2 mRNA]] (PMID 26040663)
- pregna-4,17-diene-3,16-dione inhibits the reaction [alisol B 23-acetate results in increased expression of NR0B2 mRNA] (PMID 25278094)
- alisol B 23-acetate results in increased expression of and results in increased activity of NR1H4 protein (PMID 35523117)
- alisol B 23-acetate inhibits the reaction [Carbon Tetrachloride results in increased expression of PTGS2 protein] (PMID 37573684)
- alisol B 23-acetate promotes the reaction [1-Naphthylisothiocyanate results in decreased expression of SLC10A1 mRNA] (PMID 25655198)
- alisol B 23-acetate promotes the reaction [Carbon Tetrachloride results in decreased expression of SLC10A1 mRNA] (PMID 25747392)
- alisol B 23-acetate promotes the reaction [Ethinyl Estradiol results in decreased expression of SLC10A1 mRNA] (PMID 26040663)
- alisol B 23-acetate promotes the reaction [Ethinyl Estradiol results in decreased expression of SLC10A1 protein] (PMID 26040663)
- pregna-4,17-diene-3,16-dione inhibits the reaction [alisol B 23-acetate promotes the reaction [1-Naphthylisothiocyanate results in decreased expression of SLC10A1 mRNA]] (PMID 25655198)
- pregna-4,17-diene-3,16-dione inhibits the reaction [alisol B 23-acetate promotes the reaction [Ethinyl Estradiol results in decreased expression of SLC10A1 mRNA]] (PMID 26040663)
- alisol B 23-acetate promotes the reaction [1-Naphthylisothiocyanate results in increased expression of SLC27A5 mRNA] (PMID 25655198)
- alisol B 23-acetate promotes the reaction [Carbon Tetrachloride results in increased expression of SOCS3 mRNA] (PMID 25747392)
- alisol B 23-acetate inhibits the reaction [Carbon Tetrachloride results in decreased activity of SOD1 protein] (PMID 37573684)
- alisol B 23-acetate promotes the reaction [1-Naphthylisothiocyanate results in increased expression of SULT2A1 mRNA] (PMID 25655198)
- alisol B 23-acetate promotes the reaction [Ethinyl Estradiol results in increased expression of SULT2A1 mRNA] (PMID 26040663)
- alisol B 23-acetate inhibits the reaction [Lipopolysaccharides results in increased expression of TLR4 protein] (PMID 31707400)
- alisol B 23-acetate inhibits the reaction [Carbon Tetrachloride results in increased expression of TNF mRNA] (PMID 37573684)
- alisol B 23-acetate inhibits the reaction [Carbon Tetrachloride results in increased expression of TNF protein] (PMID 37573684)
- alisol B 23-acetate inhibits the reaction [Lipopolysaccharides results in increased expression of and results in increased secretion of TNF protein] (PMID 31707400)
- alisol B 23-acetate inhibits the reaction [[Methionine deficiency co-treated with Choline deficiency] results in increased expression of VCAM1 mRNA] (PMID 27773935)

Effects on cell and tissue processes:
- alisol B 23-acetate inhibits the reaction [Carbon Tetrachloride results in decreased antioxidant activity], in Liver (PMID 37573684)
- pregna-4,17-diene-3,16-dione inhibits the reaction [alisol B 23-acetate inhibits the reaction [Carbon Tetrachloride results in decreased antioxidant activity]], in Liver (PMID 37573684)
- alisol B 23-acetate results in increased bile acid transmembrane transporter activity, in Liver (PMID 26040663)
- alisol B 23-acetate inhibits the reaction [Carbon Tetrachloride results in increased bilirubin transport], in Liver (PMID 37573684)
- alisol B 23-acetate inhibits the reaction [Carbon Tetrachloride results in decreased glutathione biosynthetic process], in Liver (PMID 37573684)
- alisol B 23-acetate inhibits the reaction [[Carbon Tetrachloride results in increased hydroxyproline transport] which results in increased abundance of Hydroxyproline], in Liver (PMID 37573684)
- pregna-4,17-diene-3,16-dione inhibits the reaction [alisol B 23-acetate inhibits the reaction [[Carbon Tetrachloride results in increased hydroxyproline transport] which results in increased abundance of Hydroxyproline]], in Liver (PMID 37573684)
- alisol B 23-acetate inhibits the reaction [Lipopolysaccharides results in increased leukocyte migration involved in inflammatory response], in Heart (PMID 31707400)
- alisol B 23-acetate results in decreased leukocyte migration involved in inflammatory response, in Liver (PMID 26040663)
- pregna-4,17-diene-3,16-dione inhibits the reaction [alisol B 23-acetate results in decreased leukocyte migration involved in inflammatory response], in Liver (PMID 26040663)
- [alisol B 23-acetate affects lipid homeostasis] which results in decreased abundance of Triglycerides, in Plasma (PMID 33234731)
- [alisol B 23-acetate results in decreased lipid import into cell] which results in decreased abundance of Triglycerides, in Liver, Blood (PMID 32739470)
- [alisol B 23-acetate affects lipoprotein biosynthetic process] which results in decreased abundance of Cholesterol, LDL, in Serum (PMID 35523117)
- [alisol B 23-acetate affects lipoprotein biosynthetic process] which results in increased abundance of Cholesterol, HDL, in Serum (PMID 35523117)
- alisol B 23-acetate results in increased negative regulation of bile acid biosynthetic process, in Liver (PMID 26040663)
- [alisol B 23-acetate results in increased negative regulation of cholesterol biosynthetic process] which results in decreased abundance of Cholesterol, in Plasma (PMID 33234731)
- [alisol B 23-acetate results in increased negative regulation of cholesterol biosynthetic process] which results in decreased abundance of Cholesterol, LDL, in Plasma (PMID 33234731)
- [alisol B 23-acetate results in increased negative regulation of triglyceride biosynthetic process] which results in decreased abundance of Triglycerides, in Serum (PMID 35523117)
- alisol B 23-acetate inhibits the reaction [Carbon Tetrachloride results in increased positive regulation of apoptotic process], in Liver (PMID 25747392)
- alisol B 23-acetate results in decreased positive regulation of apoptotic process, in Kidney (PMID 34569253)
- alisol B 23-acetate results in increased positive regulation of apoptotic process, in Lung, A549 Cells (PMID 36277599)
- [alisol B 23-acetate results in decreased positive regulation of bile acid biosynthetic process] which results in decreased abundance of Bile Acids and Salts, in Liver, Serum (PMID 25278094)
- alisol B 23-acetate results in increased positive regulation of bile acid metabolic process, in Liver (PMID 26040663)
- alisol B 23-acetate inhibits the reaction [[Carbon Tetrachloride results in increased positive regulation of bile acid secretion] which results in increased abundance of Bile Acids and Salts], in Liver, Serum (PMID 25747392)
- alisol B 23-acetate inhibits the reaction [[Ethinyl Estradiol results in increased positive regulation of bile acid secretion] which results in increased abundance of Bile Acids and Salts], in Liver, Serum (PMID 26040663)
- [alisol B 23-acetate results in increased positive regulation of bile acid secretion] which results in decreased abundance of Bile Acids and Salts, in Liver, Serum, Gallbladder (PMID 35523117)
- alisol B 23-acetate promotes the reaction [Carbon Tetrachloride results in increased positive regulation of cell population proliferation], in Liver (PMID 25747392)
- alisol B 23-acetate results in increased positive regulation of cell population proliferation, in Hepatocytes (PMID 25278094)
- [alisol B 23-acetate results in decreased positive regulation of cholesterol biosynthetic process] which results in decreased abundance of Cholesterol, in Liver, Blood (PMID 32739470)
- [alisol B 23-acetate results in decreased positive regulation of cholesterol biosynthetic process] which results in decreased abundance of Cholesterol, LDL, in Liver, Blood (PMID 32739470)
- [alisol B 23-acetate results in increased positive regulation of cholesterol biosynthetic process] which results in increased abundance of Cholesterol, HDL, in Plasma (PMID 33234731)
- [alisol B 23-acetate results in increased positive regulation of cholesterol efflux] which results in decreased abundance of Cholesterol, in Liver, Plasma (PMID 35523117)
- alisol B 23-acetate inhibits the reaction [Carbon Tetrachloride results in increased positive regulation of collagen biosynthetic process], in Liver (PMID 37573684)
- pregna-4,17-diene-3,16-dione inhibits the reaction [alisol B 23-acetate inhibits the reaction [Carbon Tetrachloride results in increased positive regulation of collagen biosynthetic process]], in Liver (PMID 37573684)
- alisol B 23-acetate inhibits the reaction [Carbon Tetrachloride results in increased positive regulation of inflammatory response], in Liver (PMID 37573684)
- alisol B 23-acetate results in decreased positive regulation of inflammatory response, in Kidney (PMID 34569253)
- alisol B 23-acetate inhibits the reaction [Carbon Tetrachloride results in increased positive regulation of reactive oxygen species biosynthetic process], in Liver (PMID 37573684)
- alisol B 23-acetate results in decreased positive regulation of reactive oxygen species biosynthetic process, in Kidney (PMID 34569253)
- pregna-4,17-diene-3,16-dione inhibits the reaction [alisol B 23-acetate inhibits the reaction [Carbon Tetrachloride results in increased positive regulation of reactive oxygen species biosynthetic process]], in Liver (PMID 37573684)
- [alisol B 23-acetate affects regulation of cholesterol biosynthetic process] which results in increased abundance of Cholesterol, HDL, in Liver, Blood (PMID 32739470)
